RSPO4: pathway-derived functional interactions
Reactome functional interaction network. Organism: Homo sapiens.

RSPO4 acts on [catalysis, shared input] RPS27A, UBA52, UBB, UBC.
RSPO4 is functionally linked, without direction, to [same complex, shared input] LGR4, LGR5, LGR6, RNF43, ZNRF3.